Reaction: ACE2 + Spike glycoprotein <-> Spike glycoprotein-ACE2 complex (SABIO-RK)

Bat SARS-like coronavirus Rs3367: enzyme, ACE2 (Q9BYF1), S (U5WHZ7). Source: Inhibition of SARS-CoV-2 (previously 2019-nCoV) infection by a highly potent pan-coronavirus fusion inhibitor targeting its spike protein that harbors a high capacity to mediate membrane fusion (PMID 32231345).
  Spike glycoprotein + ACE2 => Spike glycoprotein-ACE2 complex; inhibited by SLDQINVTFLDLEYEMKKLEEAIKKLEESYIDLKEL
Bat SARS-like coronavirus Rs3367: enzyme, S (U5WHZ7), ACE2 (Q9BYF1). Source: Inhibition of SARS-CoV-2 (previously 2019-nCoV) infection by a highly potent pan-coronavirus fusion inhibitor targeting its spike protein that harbors a high capacity to mediate membrane fusion (PMID 32231345).
  Spike glycoprotein + ACE2 => Spike glycoprotein-ACE2 complex; inhibited by SLDQINVTFLDLEYEMKKLEEAIKKLEESYIDLKEL-GSGSG-PEG4-Chol
Bat SARS-like coronavirus RsSHC014: enzyme, S (U5WLK5), ACE2 (Q9BYF1). Source: Inhibition of SARS-CoV-2 (previously 2019-nCoV) infection by a highly potent pan-coronavirus fusion inhibitor targeting its spike protein that harbors a high capacity to mediate membrane fusion (PMID 32231345).
  Spike glycoprotein + ACE2 => Spike glycoprotein-ACE2 complex; inhibited by SLDQINVTFLDLEYEMKKLEEAIKKLEESYIDLKEL
  Spike glycoprotein + ACE2 => Spike glycoprotein-ACE2 complex; inhibited by SLDQINVTFLDLEYEMKKLEEAIKKLEESYIDLKEL-GSGSG-PEG4-Chol
Bat SARS-like coronavirus WIV1: enzyme, S (U5WI05), ACE2 (Q9BYF1). Source: Inhibition of SARS-CoV-2 (previously 2019-nCoV) infection by a highly potent pan-coronavirus fusion inhibitor targeting its spike protein that harbors a high capacity to mediate membrane fusion (PMID 32231345).
  ACE2 + Spike glycoprotein => Spike glycoprotein-ACE2 complex; inhibited by SLDQINVTFLDLEYEMKKLEEAIKKLEESYIDLKEL
  Spike glycoprotein + ACE2 => Spike glycoprotein-ACE2 complex; inhibited by SLDQINVTFLDLEYEMKKLEEAIKKLEESYIDLKEL-GSGSG-PEG4-Chol
Human coronavirus 229E: enzyme, ACE2 (Q9BYF1), S (P15423). Source: Inhibition of SARS-CoV-2 (previously 2019-nCoV) infection by a highly potent pan-coronavirus fusion inhibitor targeting its spike protein that harbors a high capacity to mediate membrane fusion (PMID 32231345).
  ACE2 + Spike glycoprotein => Spike glycoprotein-ACE2 complex; inhibited by SLDQINVTFLDLEYEMKKLEEAIKKLEESYIDLKEL
  Spike glycoprotein + ACE2 => Spike glycoprotein-ACE2 complex; inhibited by SLDQINVTFLDLEYEMKKLEEAIKKLEESYIDLKEL-GSGSG-PEG4-Chol
Human coronavirus NL63: enzyme, S (Q6Q1S2), ACE2 (Q9BYF1). Source: Inhibition of SARS-CoV-2 (previously 2019-nCoV) infection by a highly potent pan-coronavirus fusion inhibitor targeting its spike protein that harbors a high capacity to mediate membrane fusion (PMID 32231345).
  Spike glycoprotein + ACE2 => Spike glycoprotein-ACE2 complex; inhibited by SLDQINVTFLDLEYEMKKLEEAIKKLEESYIDLKEL
  Spike glycoprotein + ACE2 => Spike glycoprotein-ACE2 complex; inhibited by SLDQINVTFLDLEYEMKKLEEAIKKLEESYIDLKEL-GSGSG-PEG4-Chol
Human coronavirus OC43: enzyme, S (P36334), ACE2 (Q9BYF1). Source: Inhibition of SARS-CoV-2 (previously 2019-nCoV) infection by a highly potent pan-coronavirus fusion inhibitor targeting its spike protein that harbors a high capacity to mediate membrane fusion (PMID 32231345).
  ACE2 + Spike glycoprotein => Spike glycoprotein-ACE2 complex; inhibited by SLDQINVTFLDLEYEMKKLEEAIKKLEESYIDLKEL-GSGSG-PEG4-Chol
Human coronavirus OC43: enzyme, ACE2 (Q9BYF1), S (P36334). Source: Inhibition of SARS-CoV-2 (previously 2019-nCoV) infection by a highly potent pan-coronavirus fusion inhibitor targeting its spike protein that harbors a high capacity to mediate membrane fusion (PMID 32231345).
  ACE2 + Spike glycoprotein => Spike glycoprotein-ACE2 complex; inhibited by SLDQINVTFLDLEYEMKKLEEAIKKLEESYIDLKEL
Middle East respiratory syndrome-related coronavirus: enzyme, S (R9UQ53), ACE2 (Q9BYF1). Source: Inhibition of SARS-CoV-2 (previously 2019-nCoV) infection by a highly potent pan-coronavirus fusion inhibitor targeting its spike protein that harbors a high capacity to mediate membrane fusion (PMID 32231345).
  ACE2 + Spike glycoprotein => Spike glycoprotein-ACE2 complex; inhibited by SLDQINVTFLDLEYEMKKLEEAIKKLEESYIDLKEL
  Spike glycoprotein + ACE2 => Spike glycoprotein-ACE2 complex; inhibited by SLDQINVTFLDLEYEMKKLEEAIKKLEESYIDLKEL-GSGSG-PEG4-Chol
SARS coronavirus: enzyme, S (P59594), ACE2 (Q9BYF1). Source: Inhibition of SARS-CoV-2 (previously 2019-nCoV) infection by a highly potent pan-coronavirus fusion inhibitor targeting its spike protein that harbors a high capacity to mediate membrane fusion (PMID 32231345).
  ACE2 + Spike glycoprotein => Spike glycoprotein-ACE2 complex; inhibited by SLDQINVTFLDLEYEMKKLEEAIKKLEESYIDLKEL-GSGSG-PEG4-Chol
SARS coronavirus: enzyme, ACE2 (Q9BYF1), S (P59594). Source: Inhibition of SARS-CoV-2 (previously 2019-nCoV) infection by a highly potent pan-coronavirus fusion inhibitor targeting its spike protein that harbors a high capacity to mediate membrane fusion (PMID 32231345).
  Spike glycoprotein + ACE2 => Spike glycoprotein-ACE2 complex; inhibited by SLDQINVTFLDLEYEMKKLEEAIKKLEESYIDLKEL
SARS-CoV-2: enzyme, S (P0DTC2), ACE2 (Q9BYF1). Source: Inhibition of SARS-CoV-2 (previously 2019-nCoV) infection by a highly potent pan-coronavirus fusion inhibitor targeting its spike protein that harbors a high capacity to mediate membrane fusion (PMID 32231345).
  ACE2 + Spike glycoprotein => Spike glycoprotein-ACE2 complex; inhibited by SLDQINVTFLDLEYEMKKLEEAIKKLEESYIDLKEL-PEG4-Chol
  Spike glycoprotein + ACE2 => Spike glycoprotein-ACE2 complex; inhibited by SLDQINVTFLDLEYEMKKLEEAIKKLEESYIDLKEL-Chol
  ACE2 + Spike glycoprotein => Spike glycoprotein-ACE2 complex; inhibited by SLDQINVTFLDLEYEMKKLEEAIKKLEESYIDLKEL-GSG-Chol
  Spike glycoprotein + ACE2 => Spike glycoprotein-ACE2 complex; inhibited by SLDQINVTFLDLEYEMKKLEEAIKKLEESYIDLKEL-GSGSG-PEG8-Chol
  ACE2 + Spike glycoprotein => Spike glycoprotein-ACE2 complex; inhibited by SLDQINVTFLDLEYEMKKLEEAIKKLEESYIDLKEL-GSGSG-PEG24-Chol
SARS-CoV-2: enzyme, ACE2 (Q9BYF1), S (P0DTC2). Source: Inhibition of SARS-CoV-2 (previously 2019-nCoV) infection by a highly potent pan-coronavirus fusion inhibitor targeting its spike protein that harbors a high capacity to mediate membrane fusion (PMID 32231345).
  Spike glycoprotein + ACE2 => Spike glycoprotein-ACE2 complex; inhibited by SLDQINVTFLDLEYEMKKLEEAIKKLEESYIDLKEL
  Spike glycoprotein + ACE2 => Spike glycoprotein-ACE2 complex; inhibited by SLDQINVTFLDLEYEMKKLEEAIKKLEESYIDLKEL-PEG4-Palm
  ACE2 + Spike glycoprotein => Spike glycoprotein-ACE2 complex; inhibited by SLDQINVTFLDLEYEMKKLEEAIKKLEESYIDLKEL-GSG-PEG4-Chol
  Spike glycoprotein + ACE2 => Spike glycoprotein-ACE2 complex; inhibited by SLDQINVTFLDLEYEMKKLEEAIKKLEESYIDLKEL-GSGSG-PEG4-Chol
  Spike glycoprotein + ACE2 => Spike glycoprotein-ACE2 complex; inhibited by SLDQINVTFLDLEYEMKKLEEAIKKLEESYIDLKEL-GSGSG-PEG12-Chol
SARS-CoV-2: angiotensin-converting enzyme 2 (EC 3.4.17.23), S (P0DTC2), ACE2 (Q9BYF1). Source: Cryo-EM structure of the 2019-nCoV spike in the prefusion conformation (PMID 32075877).
  ACE2 + Spike glycoprotein => Spike glycoprotein-ACE2 complex
Also curated for: Bat SARS-like coronavirus Rs3367 EC - (PMID 32231345); Bat SARS-like coronavirus RsSHC014 EC - (PMID 32231345); Bat SARS-like coronavirus WIV1 EC - (PMID 32231345); Human coronavirus 229E EC - (PMID 32231345); Human coronavirus NL63 EC - (PMID 32231345); Human coronavirus OC43 EC - (PMID 32231345); Middle East respiratory syndrome-related coronavirus EC - (PMID 32231345); SARS coronavirus EC - (PMID 32231345); SARS-CoV-2 EC - (PMID 32231345).